HS3ST6: pathway-derived functional interactions
Reactome functional interaction network. Organism: Homo sapiens.

- HS3ST6 acts on [catalysis] AGRN, GPC1, GPC2, GPC3, GPC4, GPC5, GPC6, HSPG2, SDC1, SDC2, SDC3, SDC4.